A biosynthetic gene cluster
Organism: Streptomyces caelestis (NCBI taxon 36816)
Biosynthetic class: PKS
Locus: AF016585.1
Annotation: completeness unknown, quality questionable.

Genes, in cluster order
- nidi (AAC46023.1; 132 aa, - strand): cytochrome P-450 hydroxylase homolog
- nidA1 (AAC46024.1; 4340 aa, + strand): polyketide synthase modules 1 and 2. predicted role: biosynthetic; domain order PKS_KS(Hybrid-KS) - PKS_AT - ACP - PKS_KS(Modular-KS) - PKS_AT - PKS_KR - ACP - PKS_KS(Modular-KS) - PKS_AT - PKS_DH - PKS_KR - ACP - PKS_Docking_Cterm
- nidA2 (AAC46025.1; 1839 aa, + strand): polyketide synthase module 3. predicted role: biosynthetic; domain order PKS_Docking_Nterm - PKS_KS(Modular-KS) - PKS_AT - PKS_DH - PKS_KR - ACP - PKS_Docking_Cterm
- nidA3 (AAC46026.1; 3654 aa, + strand): polyketide synthase modules 4 and 5. predicted role: biosynthetic; domain order PKS_Docking_Nterm - PKS_KS(Modular-KS) - PKS_AT - PKS_KR - ACP - PKS_KS(Modular-KS) - PKS_AT - PKS_DH - PKS_ER - PKS_KR - ACP - PKS_Docking_Cterm
- nidA4 (AAC46027.1; 1569 aa, + strand): polyketide synthase module 6. predicted role: biosynthetic; domain order PKS_Docking_Nterm - PKS_KS(Modular-KS) - PKS_AT - PKS_KR - PKS_PP
- nidA5 (AAC46028.1; 1879 aa, + strand): polyketide synthase module 7. predicted role: biosynthetic; domain order PKS_KS(Modular-KS) - PKS_AT - PKS_KR - PKS_PP - Thioesterase
- AAC46029.1 (157 aa, + strand): N-methyltransferase homolog. predicted role: biosynthetic, additional

References: PMID 9393718

This cluster makes niddamycin (MIBiG BGC0000113).

Compounds
- niddamycin: C40H65NO14, 783.4405 Da; SMILES CC1C/C=C/C=C\C(=O)C(CC(C(C(C(CC(=O)O1)O)OC)OC2C(C(C(C(O2)C)OC3CC(C(C(O3)C)OC(=O)CC(C)C)(C)O)N(C)C)O)CC=O)C; bioactivity: antibacterial; database ids pubchem:6440864